melibiose degradation

Organisms with evidence: Glycine max, Vitis vinifera
Source: PlantCyc 17.0

Steps:
1. melibiose + H2O => D-galactopyranose + D-glucopyranose (EC 3.2.1.22; ALPHAGALACTOSID-RXN)
   no enzyme is linked to this step in the database

Identifier: PWY0-1301
Pathway class: Sugar Degradation
Linked pathways: β-D-galactopyranose -> UDP-galactose biosynthesis (salvage pathway from galactose using UDP-glucose)
References: PMID 11524115, 17177558, 11551541, 16656357, 20158212

Summary:
Metabolic profilig study has shown the presence of melibiose in Arabidopsis [PMID 11062433]. Moreover this pathway has reaction, with enzyme attached to it, which unique to this pathway. Therefore there is a good possibility for its existance in Arabidopsis.
